Organism: Homo sapiens

Regulation collected from pathway and interaction resources:
- AR (Androgen receptor) regulates transcription of [this gene product] [HTRIdb; PMID 20610535]
- ESR1 (Estrogen receptor) regulates transcription of [this gene product] [HTRIdb, PAZAR, ReMap, DoRothEA confidence B; PMID 18414489]
- FOXP3 (Forkhead box protein P3) regulates transcription of [this gene product] [HTRIdb; PMID 20554955]
- Binding partners, no direction known: IKBKG [InnateDB, Lit-BM-17; PMID 20098747]

Intercellular roles and location: intracellular

Target: LMCD1
Identifier: Q9NZU5
Protein name: LIM and cysteine-rich domains protein 1